Fermt3: innate immunity interactions
Curated in InnateDB. Organism: Mus musculus.

- Complex of 291 interactors (physical association; G3bp1 rna, Mug1 rna, Sepsecs rna, Kif24 rna, Rtn3 rna, Tmem210 rna, Bpifb5 rna, Bcas1 rna, Mamld1 rna, 4933411K16Rik rna, Mfge8 rna, Tead3 rna, Cope rna, P4htm rna, Dnttip1 rna, Rab11fip2 rna, Dnajc10 rna, Src rna, Fbxo28 rna, Fstl4 rna, Mrpl15 rna, Zc3h10 rna, Mob3b rna, Mt4 rna, Bdkrb1 rna, Hmox1 rna, 6030452D12Rik rna, Ubr3 rna, Ikbke rna, Ctnna1 rna, Dcaf7 rna, Kndc1 rna, Camk1g rna, Dcaf5 rna, Hira rna, Ranbp2 rna, Kpnb1 rna, Mink1 rna, BC025446 rna, 1700019G17Rik rna, Ddx17 rna, Taar9 rna, Pgf rna, Mapk8ip2 rna, Rps2 rna, Slc25a4 rna, Chid1 rna, Slc25a1 rna, Pycrl rna, Tmprss3 rna, Gm6460 rna, Draxin rna, Tnxb rna, Fus rna, Rangap1 rna, Stk17b rna, Gtpbp6 rna, Fgfr4 rna, Miox rna, 2310061C15Rik rna, Tnrc6c rna, Nlrc5 rna, Epn1 rna, Dlst rna, Neu1 rna, Asb13 rna, Rere rna, Luc7l2 rna, Srsf1 rna, Ccnc rna, Ebf4 rna, Chd4 rna, Mknk2 rna, Hadh rna, Scarf2 rna, 2310036O22Rik rna, Acsf2 rna, Cxcr4 rna, Ddi2 rna, Mtch2 rna, Zfp692 rna, Ifngr2 rna, March6 rna, Rundc3a rna, Snhg3 rna, Kpna2 rna, Sox15 rna, BC005537 rna, Hdac10 rna, Pcsk7 rna, Npm3 rna, Pfkl rna, Gabarap rna, Serpina10 rna, Ddx51 rna, Sdk2 rna, Csnk1g2 rna, Pi4ka rna, Rnf115 rna, Sumo3 rna, Gnpat rna, Masp2 rna, Tbrg4 rna, Vamp2 rna, Sdf2l1 rna, Alg9 rna, Cth rna, Parvg rna, Tssk5 rna, Sh3rf1 rna, Zranb2 rna, Sec24c rna, Recql5 rna, Psmd6 rna, Parl rna, Rsl24d1 rna, Rnf5 rna, Mdn1 rna, Rab4b rna, Rexo1 rna, Thumpd3 rna, Atp13a2 rna, Pou2af1 rna, Timm23 rna, Chd3 rna, Tmbim6 rna, Ifrd2 rna, Srsf5 rna, Gnas rna, Smg5 rna, Hnrnpab rna, Mal rna, Pex19 rna, Srpr rna, Rnf4 rna, Olfr1163 rna, Traf2 rna, Bap1 rna, Aspa rna, Shisa5 rna, Acaca rna, Ddx50 rna, Olfr684 rna, Rbx1 rna, Coq6 rna, Dtnb rna, Eif4g1 rna, Morc2a rna, Opn5 rna, Anapc2 rna, Lrrc33 rna, Rabggtb rna, Pdia6 rna, Tcf3 rna, Glt8d1 rna, Wdr61 rna, Inhbb rna, Adnp2 rna, Ilf3 rna, Ubp1 rna, Ranbp3 rna, R3hdm1 rna, Mcm7 rna, Xrn2 rna, Hiat1 rna, Mcm4 rna, Pa2g4 rna, P2rx4 rna, Dand5 rna, Slc29a1 rna, Elovl1 rna, Ccna2 rna, Rbm38 rna, Dtymk rna, Appbp2 rna, ORF61 rna, Mef2d rna, Mkrn1 rna, Tkt rna, Ddx49 rna, Dgkz rna, Amy1 rna, Nat10 rna, Ankzf1 rna, Cabin1 rna, Ptp4a2 rna, Lactb2 rna, Pml rna, Imp3 rna, Polr2d rna, Bst2 rna, Emd rna, 2010204K13Rik rna, D4Wsu53e rna, Lrrc71 rna, Rcl1 rna, Arhgap23 rna, Ahcy rna, Bhlhe40 rna, Cyb5r1 rna, Bag3 rna, Ivns1abp rna, Lphn1 rna, Ak2 rna, Spcs3 rna, Tug1 rna, Nedd8 rna, B4galt1 rna, Pitpnm2 rna, 2410001C21Rik rna, Actc1 rna, Rasal1 rna, Rnf123 rna, TDPOZ1 rna, 1300001I01Rik rna, Xrcc6bp1 rna, Rer1 rna, Cyb5b rna, Pcnp rna, Stmn1 rna, Nup62 rna, Gna11 rna, Ncapd2 rna, Dpp7 rna, Vipas39 rna, Arfgap1 rna, Cd72 rna, Mll2 rna, Klhdc2 rna, Mll3 rna, Rmnd1 rna, 2810008D09Rik rna, Wdr77 rna, Slc35c2 rna, Tlk2 rna, Pdcd6 rna, Irf3 rna, Rgl2 rna, Rrnad1 rna, Clk1 rna, BC005624 rna, Zcchc17 rna, Fermt3 rna, Dync1li1 rna, Ing4 rna, Ace rna, Mettl22 rna, Tef rna, Dnaja3 rna, Pafah1b3 rna, Pdcd11 rna, Atp2a1 rna, Sall1 rna, Ctsa rna, Atg4d rna, Rbm6 rna, Slc25a12 rna, Psmb7 rna, Dctn2 rna, Ino80 rna, Chtop rna, Fbxl3 rna, Bmi1 rna, Csnk1d rna, Arl1 rna, Clcn4-2 rna, Tuba3a rna, Oxct1 rna, Trim25 rna, Tbc1d23 rna, Pnp rna, Mbtd1 rna, Trim11 rna, Akt3 rna, Kif1c rna, Prpsap1 rna, Smap2 rna, Larp1 rna, Olfr456 rna, Supt4h1 rna, Spata2 rna, Uhrf1bp1l rna, Sae1 rna). rna immunoprecipitation, B cell, spleen, PMID 23553835